MLL2 complex
Type: complex
Organism: Homo sapiens
Identifier: SIGNOR-C88
Members: KMT2D, MLL/SET subcomplex

Targets:
- MLL2 complex (complex) up-regulates the activity of CBP/p300 (complex) by binding. PMID 28669924
- MLL2 complex (complex) up-regulates ESR1 by binding. PMID 16603732
- MLL2 complex (complex) stabilizes KDM6A by binding. PMID 28669924
- MLL2 complex (complex) is a component of PAX7/MLL2 complex (complex). PMID 22863532
- MLL2 complex (complex) down-regulates the activity of H3-3A by methylation at Lys5. PMID 24680668
- MLL2 complex (complex) down-regulates the activity of H3-4 by methylation at Lys5. PMID 24680668
- MLL2 complex (complex) down-regulates the activity of H3C1 by methylation at Lys5. PMID 24680668